NIPA1-SO
Organism: Homo sapiens
Type: Gene Ontology causal activity model

Activities:
1. transcription corepressor activity, enabled by URS0002345A90_9606 [PMID 36736696]
   part of: positive regulation of BMP signaling pathway (part of negative regulation of cell adhesion) [PMID 36736696]

Gene products: URS0002345A90_9606